A compound

Properties:
* Formula: C110H202N2O40P2
* Exact mass: 2253.3309
* Mol weight: 2254.71

Reactions:
* KDO2-lipid A + 2-Oxoglutarate + Oxygen <=> this compound + Succinate + CO2 (R12210, EC 1.14.11.-)

Pathways:
* Lipopolysaccharide biosynthesis (map00540)

Classification:
* Lipids > SL  Saccharolipids > SL02 Acylaminosugar glycans

Name of this compound: (S)-2-Hydroxymyristate-modified lipid A
KEGG compound C22003

Cross-references:
* PubChem: 384585064
